MNXR205963: reaction in the MetaNetX namespace

Reaction: UDP + lipid A (E. coli) = 2,3-Bis(3-hydroxytetradecanoyl)-beta-D-glucosaminyl 1-phosphate + UDP-2,3-bis(3-hydroxytetradecanoyl)glucosamine
Not balanced or not checked.
Compounds:
- UDP (MNXM1102128; chebi:58223), C9H11N2O12P2, charge -3, SMILES O=C1C=CN([C@@H]2O[C@H](COP(=O)([O-])OP(=O)([O-])[O-])[C@@H](O)[C@H]2O)C(=O)N1
- lipid A (E. coli) (MNXM4655; chebi:134257), C94H174N2O25P2, charge -4, SMILES CCCCCCCCCCCCCC(=O)O[C@H](CCCCCCCCCCC)CC(=O)O[C@@H]1[C@@H](NC(=O)C[C@@H](CCCCCCCCCCC)OC(=O)CCCCCCCCCCC)[C@H](OC[C@H]2O[C@H](OP(=O)([O-])[O-])[C@H](NC(=O)C[C@H](O)CCCCCCCCCCC)[C@@H](OC(=O)C[C@H](O)CCCCCCCCCCC)[C@@H]2O)O[C@H](CO)[C@H]1OP(=O)([O-])[O-]
- 2,3-Bis(3-hydroxytetradecanoyl)-beta-D-glucosaminyl 1-phosphate (MNXM1560663; vmhM:lipidX), C34H64NO12P, charge -2, SMILES CCCCCCCCCCCC(O)CC(=O)OC1C(O)C(CO)OC(OP(=O)([O-])O)C1N=C([O-])CC(O)CCCCCCCCCCC
- UDP-2,3-bis(3-hydroxytetradecanoyl)glucosamine (MNXM727269; biggM:u23ga), C43H75N3O20P2, charge -2, SMILES CCCCCCCCCCCC(O)CC(=O)NC1C(OP(=O)([O-])OP(=O)([O-])OCC2OC(N3C=CC(=O)NC3=O)C(O)C2O)OC(CO)C(O)C1OC(=O)CC(O)CCCCCCCCCCC

The same reaction in each source database:
- VMH LPADSS: 2,3-Bis(3-hydroxytetradecanoyl)-beta-D-glucosaminyl 1-phosphate + UDP-2,3-bis(3-hydroxytetradecanoyl)glucosamine => h + UDP + Lipid A Disaccharide
